type II site-specific deoxyribonuclease, Cfr10I/Bse634I (EC 3.1.21.4): catalytic mechanism

Type II restriction endonucleases (EC:3.1.21.4) are components of prokaryotic DNA restriction-modification mechanisms that protect the organism against invading foreign DNA. These site-specific deoxyribonucleases catalyse the endonucleolytic cleavage of DNA to give specific double-stranded fragments with terminal 5'-phosphates. This entry represents Cfr10I and Bse634I restriction endonucleases (IPR012415). They exhibit a conserved tetrameric architecture with two dimers arranged back-to-back with their putative DNA-binding clefts facing opposite directions. These clefts are formed between two monomers that interact, mainly via hydrophobic interactions supported by a few hydrogen bonds, to form a U-shaped dimer. Each monomer is folded to form a compact alpha-beta structure, whose core is made up of a five-stranded mixed beta-sheet. The monomer may be split into separate N-terminal and C-terminal subdomains at a hinge located in helix alpha3. Both Cfr10I and Bse634I recognise the double-stranded sequence RCCGGY and cleave after the purine R [PMID: 8568865].
Reference protein: Type II restriction enzyme Cfr10I, cfr10IR (P56200) of Citrobacter freundii
Reaction: single-stranded DNA (CHEBI:9160) + water (CHEBI:15377) => 5'-end 2'-deoxyribonucleotide(2-) residue (CHEBI:136412) + 2'-deoxynucleoside 3'-monophosphate(2-) (CHEBI:131705) + hydron (CHEBI:15378)

Catalytic residues:
- Glu71 (Glu71 in PDB 1cfr chain A, CATH 3.40.91.10): metal ligand
- Lys190 (Lys190 in PDB 1cfr chain A, CATH 3.40.91.10): electrostatic stabiliser, metal ligand
- Asp134 (Asp134 in PDB 1cfr chain A, CATH 3.40.91.10): metal ligand
- Glu204 (Glu204 in PDB 1cfr chain A, CATH 3.40.91.10): metal ligand, proton shuttle (general acid/base)

Mechanism proposal 1 (rating 2 of 3): There appears to still be much discussion on the exact mechanism of these enzymes, with a review from 2008 suggesting that they may work through many different mechanisms. Especially as there appears to be no set number of metal ions in the active site; some crystal structures show no divalent metal cations, some one, and others two. However, it appears that the general two-metal mechanism is favoured. In this mechanism a nucleophilic water is bound between the two divalent metal cations, and activated to form a hydroxide ion. This ion initiates a nucleophilic attack on the phosphorous atom. The pentavalent intermediate collapses and abstracts a proton from another water bound at one of the metal ions.
Step 1. 
References: Roles of metal ions in nucleases (PMID:18261473); Nucleophile activation in PD…(D/E)xK metallonucleases: An experimental and computational pKa study (PMID:20347155); Crystal Structure ofCitrobacter freundiiRestriction EndonucleaseCfr10I at 2.15 Å Resolution (PMID:8568865); doi:10.1093/nar/30.4.876; Structure-based redesign of the Catalytic/Metal binding site of Cfr 10I restriction endonuclease reveals importance of spatial rather than sequence conservation of active centre residues (PMID:9642051); Structural mechanisms of the degenerate sequence recognition by Bse634I restriction endonuclease (PMID:22495930)
